A biochemical reaction

[Equation]
S-Adenosyl-L-methionine + N6-(Delta2-Isopentenyl)-adenine <=> 5'-Methylthioadenosine + Discadenine

[Compounds]
S-Adenosyl-L-methionine (C00019, C15H22N6O5S)
5'-Methylthioadenosine (C00170, C11H15N5O3S)
Discadenine (C01804, C14H20N6O2)
N6-(Delta2-Isopentenyl)-adenine (C04083, C10H13N5)

[Substrate-product pairs]
S-Adenosyl-L-methionine / 5'-Methylthioadenosine (RC00021)
Discadenine / N6-(Delta2-Isopentenyl)-adenine (RC00986)

[Pathways]
Zeatin biosynthesis (map00908)
Biosynthesis of secondary metabolites (map01110)

This reaction is S-adenosyl-L-methionine:N6-(delta2-isopentenyl)-adenine 3-(3-amino-3-carboxypropyl)-transferase.
KEGG reaction R03726

[Enzymes]
discadenine synthase (EC 2.5.1.24)

[Cross-references]
RHEA: 19584
